Reaction: (-)-menthol + NADP(+) = NADPH + Phellandral
Not balanced or not checked.

The same reaction in each source database:
- ModelSEED: NADP + L-Menthol = NADPH + 3 H+ + 4-isopropylcyclohexenecarbaldehyde

Names: alcohol dehydrogenase [NAD(P)+]; ALCOHOL-DEHYDROGENASE-NADP+-RXN.c.metaexp.--MENTHOL_CPD-12467_NADP_NADPH; alcohol dehydrogenase [NAD(P)]; alcohol:NAD(P)+ oxidoreductase; aldehyde reductase (NADPH/NADH); retinal reductase; alcohol dehydrogenase [NAD(P)(+)]
EC numbers: 1.1.1.71 (alcohol dehydrogenase [NAD(P)(+)])
Source identifiers: ModelSEED rxn35699
MetaNetX MNXR181037
